Kinetic measurements of one enzymatic reaction
Homo sapiens: non-specific serine/threonine protein kinase (EC 2.7.11.1), RPS6KA5 (O75582). Source: Identification of 4-(2-(4-amino-1,2,5-oxadiazol-3-yl)-1-ethyl-7-{[(3S)-3-piperidinylmethyl]oxy}-1H- imidazo[4,5-c]pyridin-4-yl)-2-methyl-3-butyn-2-ol (GSK690693), a novel inhibitor of AKT kinase (PMID 18800763).
  forward direction; inhibited by 4-[1-Ethyl-7-( N-(3-piperidinyl)acetamido)-1H-imidazo[4,5-c]pyridin-2-yl]-1,2,5-oxadiazol-3-amine
  forward direction; inhibited by 4-[1-Ethyl-7-( N-(4-piperidinyl)acetamido)-1H-imidazo[4,5-c]pyridin-2-yl]-1,2,5-oxadiazol-3-amine
  forward direction; inhibited by 4-[1-Ethyl-7-( N-4-piperidinaminomethyl)-1H-imidazo[4,5-c]pyridin-2-yl]-1,2,5-oxadiazol-3-amine
  forward direction; inhibited by 4-{2-(4-Amino-1,2,5-oxadiazol-3-yl)-1-ethyl-7-[(3-pyrrolidinyl-methyl)oxy]-1H-imidazo[4,5-c]pyridin-4-yl}-2-methyl-3-butyn-2-ol
  forward direction; inhibited by GSK690693
Homo sapiens: non-specific serine/threonine protein kinase (EC 2.7.11.1), AKT1 (P31749). Source: Identification of 4-(2-(4-amino-1,2,5-oxadiazol-3-yl)-1-ethyl-7-{[(3S)-3-piperidinylmethyl]oxy}-1H- imidazo[4,5-c]pyridin-4-yl)-2-methyl-3-butyn-2-ol (GSK690693), a novel inhibitor of AKT kinase (PMID 18800763).
  forward direction; inhibited by 4-[1-Ethyl-7-(piperidin-4-yloxy)-1H-imidazo[4,5-c]pyridin-2-yl]-furazan-3-ylamine
  forward direction; inhibited by 4-[1-Ethyl-7-(N-(2-(methylamino)ethyl)acetamido)-1H-imidazo[4,5-c]pyridin-2-yl]-1,2,5-oxadiazol-3-amine
  forward direction; inhibited by 4-[1-Ethyl-7-(3-amino-1-pyrrolidinylmethanone)-1H-imidazo[4,5-c]pyridin-2-yl]-1,2,5-oxadiazol-3-amine
  forward direction; inhibited by 4-[1-Ethyl-7-( N-(3-piperidinyl)acetamido)-1H-imidazo[4,5-c]pyridin-2-yl]-1,2,5-oxadiazol-3-amine
  forward direction; inhibited by 4-[1-Ethyl-7-(4-piperidinylmethoxy)-1H-imidazo[4,5-c]pyridin-2-yl]-1,2,5-oxadiazol-3-amine
  forward direction; inhibited by 4-[7-[(3-Aminopropyl)oxy]-1-ethyl-4-(1H-pyrrol-2-yl)-1H-imidazo[4,5-c]pyridin-2-yl]-1,2,5-oxadiazol-3-amine
  forward direction; inhibited by 4-[7-[(3-Aminopropyl)oxy]-1-ethyl-4-(1H-pyrrol-3-yl)-1H-imidazo[4,5-c]pyridin-2-yl]-1,2,5-oxadiazol-3-amine
  forward direction; inhibited by 4-[7-[(3-Aminopropyl)oxy]-1-ethyl-4-(1H-pyrazol-3-yl)-1H-imidazo[4,5-c]pyridin-2-yl]-1,2,5-oxadiazol-3-amine
  forward direction; inhibited by 4-[7-[(3-Aminopropyl)oxy]-4-(cyclopropylethynyl)-1-ethyl-1H-imidazo[4,5-c]pyridin-2-yl]-1,2,5-oxadiazol-3-amine
  forward direction; inhibited by 3-{2-(4-Amino-1,2,5-oxadiazol-3-yl)-7-[(3-aminopropyl)oxy]-1-ethyl-1H-imidazo[4,5-c]pyridin-4-yl}-2-propyn-1-ol
  forward direction; inhibited by 4-{2-(4-Amino-1,2,5-oxadiazol-3-yl)-7-[(3-aminopropyl)oxy]-1-ethyl-1H-imidazo[4,5-c]pyridin-4-yl}-3-butyn-1-ol
  forward direction; inhibited by 4-[7-[(3-Aminopropyl)oxy]-4-(3-amino-1-propyn-1-yl)-1-ethyl-1H-imidazo[4,5-c]pyridin-2-yl]-1,2,5-oxadiazol-3-amine
  forward direction; inhibited by 4-[7-[(4-Aminobutyl)oxy]-2-(4-amino-1,2,5-oxadiazol-3-yl)-1-ethyl-1H-imidazo[4,5-c]pyridin-4-yl]-2-methyl-3-butyn-2-ol
  forward direction; inhibited by 4-{2-(4-Amino-1,2,5-oxadiazol-3-yl)-1-ethyl-7-[(4-piperidinyl-methyl)oxy]-1H-imidazo[4,5-c]pyridin-4-yl}-2-methyl-3-butyn-2-ol
  forward direction; inhibited by 4-[7-[(2-Aminoethyl)oxy]-2-(4-amino-1,2,5-oxadiazol-3-yl)-1-ethyl-1H-imidazo[4,5-c]pyridin-4-yl]-2-methyl-3-butyn-2-ol
Homo sapiens: non-specific serine/threonine protein kinase (EC 2.7.11.1), AKT1 (P31749). Source: Aminofurazans as potent inhibitors of AKT kinase (PMID 19179070).
  forward direction; inhibited by GSK690693
  forward direction; inhibited by 4-[6-(Aminomethyl)-2-(4-amino-1,2,5-oxadiazol-3-yl)-1-ethyl-1H-imidazo[4,5-c]pyridin-4-yl]-2-methyl-3-butyn-2-ol
  forward direction; inhibited by 4-[6-(2-Aminoethyl)-2-(4-amino-1,2,5-oxadiazol-3-yl)-1-ethyl-1H-imidazo[4,5-c]pyridin-4-yl]-2-methyl-3-butyn-2-ol
  forward direction; inhibited by 4-[6-(3-Aminopropyl)-2-(4-amino-1,2,5-oxadiazol-3-yl)-1-ethyl-1H-imidazo[4,5-c]pyridin-4-yl]-2-methyl-3-butyn-2-ol
  forward direction; inhibited by 4-{2-(4-Amino-1,2,5-oxadiazol-3-yl)-1-ethyl-6-[(methylamino)methyl]-1H-imidazo[4,5-c]pyridin-4-yl}-2-methyl-3-butyn-2-ol
  forward direction; inhibited by 4-{2-(4-Amino-1,2,5-oxadiazol-3-yl)-1-ethyl-6-[(dimethylamino)methyl]-1H-imidazo[4,5-c]pyridin-4-yl}-2-methyl-3-butyn-2-ol
  forward direction; inhibited by 4-[2-(4-Amino-1,2,5-oxadiazol-3-yl)-1-ethyl-6-(1-pyrrolidinylmethyl)-1H-imidazo[4,5-c]pyridin-4-yl]-2-methyl-3-butyn-2-ol
  forward direction; inhibited by 4-{2-(4-Amino-1,2,5-oxadiazol-3-yl)-6-[2-aminoethoxy]-1-ethyl-1H-imidazo[4,5-c]pyridin-4-yl}-2-methyl-3-butyn-2-ol
  forward direction; inhibited by 4-{2-(4-Amino-1,2,5-oxadiazol-3-yl)-6-[3-aminopropoxy]-1-ethyl-1H-imidazo[4,5-c]pyridin-4-yl}-2-methyl-3-butyn-2-ol
  forward direction; inhibited by 4-{2-(4-Amino-1,2,5-oxadiazol-3-yl)-6-[4-aminobutoxy]-1-ethyl-1H-imidazo[4,5-c]pyridin-4-yl}-2-methyl-3-butyn-2-ol
  forward direction; inhibited by 4-{2-(4-Amino-1,2,5-oxadiazol-3-yl)-6-[2-methylaminoethoxy]-1-ethyl-1H-imidazo[4,5-c]pyridin-4-yl}-2-methyl-3-butyn-2-ol
  forward direction; inhibited by 4-{2-(4-Amino-1,2,5-oxadiazol-3-yl)-6-[(2R)-2-aminopropoxy]-1-ethyl-1H-imidazo[4,5-c]pyridin-4-yl}-2-methyl-3-butyn-2-ol
  forward direction; inhibited by 4-{2-(4-Amino-1,2,5-oxadiazol-3-yl)-6-[(2S)-2-aminopropoxy]-1-ethyl-1H-imidazo[4,5-c]pyridin-4-yl}-2-methyl-3-butyn-2-ol
  forward direction; inhibited by 4-{2-(4-Amino-1,2,5-oxadiazol-3-yl)-6-[(2R)-2-amino-2-phenylethoxy]-1-ethyl-1H-imidazo[4,5-c]pyridin-4-yl}-2-methyl-3-butyn-2-ol
  forward direction; inhibited by 4-{2-(4-Amino-1,2,5-oxadiazol-3-yl)-6-[(2S)-2-amino-2-phenylethoxy]-1-ethyl-1H-imidazo[4,5-c]pyridin-4-yl}-2-methyl-3-butyn-2-ol
  forward direction; inhibited by 4-{2-(4-Amino-1,2,5-oxadiazol-3-yl)-6-[(2R)-2-amino-3-phenylpropoxy]-1-ethyl-1H-imidazo[4,5-c]pyridin-4-yl}-2-methyl-3-butyn-2-ol
  forward direction; inhibited by 4-{2-(4-Amino-1,2,5-oxadiazol-3-yl)-6-[(2S)-2-amino-3-phenylpropoxy]-1-ethyl-1H-imidazo[4,5-c]pyridin-4-yl}-2-methyl-3-butyn-2-ol
  forward direction; inhibited by 4-{2-(4-Amino-1,2,5-oxadiazol-3-yl)-6-[(1R)-1-phenyl-2-aminoethoxy]-1-ethyl-1H-imidazo[4,5-c]pyridin-4-yl}-2-methyl-3-butyn-2-ol
  forward direction; inhibited by 4-{2-(4-Amino-1,2,5-oxadiazol-3-yl)-6-[(1S)-1-phenyl-2-aminoethoxy]-1-ethyl-1H-imidazo[4,5-c]pyridin-4-yl}-2-methyl-3-butyn-2-ol
  forward direction; inhibited by 4-{2-(4-Amino-1,2,5-oxadiazol-3-yl)-6-[(1S)-1-phenyl-3-aminopropoxy]-1-ethyl-1H-imidazo[4,5-c]pyridin-4-yl}-2-methyl-3-butyn-2-ol
  forward direction; inhibited by 4-{2-(4-Amino-1,2,5-oxadiazol-3-yl)-6-[(1R)-1-phenyl-3-aminopropoxy]-1-ethyl-1H-imidazo[4,5-c]pyridin-4-yl}-2-methyl-3-butyn-2-ol
Homo sapiens: non-specific serine/threonine protein kinase (EC 2.7.11.1), AKT2 (P31751). Source: Identification of 4-(2-(4-amino-1,2,5-oxadiazol-3-yl)-1-ethyl-7-{[(3S)-3-piperidinylmethyl]oxy}-1H- imidazo[4,5-c]pyridin-4-yl)-2-methyl-3-butyn-2-ol (GSK690693), a novel inhibitor of AKT kinase (PMID 18800763).
  forward direction; inhibited by 4-[1-Ethyl-7-(piperidin-4-yloxy)-1H-imidazo[4,5-c]pyridin-2-yl]-furazan-3-ylamine
  forward direction; inhibited by 4-[1-Ethyl-7-(4-piperidinylmethoxy)-1H-imidazo[4,5-c]pyridin-2-yl]-1,2,5-oxadiazol-3-amine
  forward direction; inhibited by 4-[1-Ethyl-7-( N-4-piperidinaminomethyl)-1H-imidazo[4,5-c]pyridin-2-yl]-1,2,5-oxadiazol-3-amine
  forward direction; inhibited by GSK690693
  forward direction; inhibited by 4-(2-(4-Amino-1,2,5-oxadiazol-3-yl)-1-ethyl-7-{[3-({2-[4-(methyloxy)phenyl]ethyl}amino)propyl]oxy}-1H-imidazo[4,5-c]pyridin-4-yl)-2-methyl-3-butyn-2-ol
Homo sapiens: non-specific serine/threonine protein kinase (EC 2.7.11.1), AKT2 (P31751). Source: Aminofurazans as potent inhibitors of AKT kinase (PMID 19179070).
  forward direction; inhibited by GSK690693
  forward direction; inhibited by 4-[6-(Aminomethyl)-2-(4-amino-1,2,5-oxadiazol-3-yl)-1-ethyl-1H-imidazo[4,5-c]pyridin-4-yl]-2-methyl-3-butyn-2-ol
  forward direction; inhibited by 4-[6-(2-Aminoethyl)-2-(4-amino-1,2,5-oxadiazol-3-yl)-1-ethyl-1H-imidazo[4,5-c]pyridin-4-yl]-2-methyl-3-butyn-2-ol
  forward direction; inhibited by 4-[6-(3-Aminopropyl)-2-(4-amino-1,2,5-oxadiazol-3-yl)-1-ethyl-1H-imidazo[4,5-c]pyridin-4-yl]-2-methyl-3-butyn-2-ol
  forward direction; inhibited by 4-{2-(4-Amino-1,2,5-oxadiazol-3-yl)-1-ethyl-6-[(methylamino)methyl]-1H-imidazo[4,5-c]pyridin-4-yl}-2-methyl-3-butyn-2-ol
  forward direction; inhibited by 4-{2-(4-Amino-1,2,5-oxadiazol-3-yl)-1-ethyl-6-[(dimethylamino)methyl]-1H-imidazo[4,5-c]pyridin-4-yl}-2-methyl-3-butyn-2-ol
  forward direction; inhibited by 4-[2-(4-Amino-1,2,5-oxadiazol-3-yl)-1-ethyl-6-(1-pyrrolidinylmethyl)-1H-imidazo[4,5-c]pyridin-4-yl]-2-methyl-3-butyn-2-ol
  forward direction; inhibited by 4-{2-(4-Amino-1,2,5-oxadiazol-3-yl)-6-[2-aminoethoxy]-1-ethyl-1H-imidazo[4,5-c]pyridin-4-yl}-2-methyl-3-butyn-2-ol
  forward direction; inhibited by 4-{2-(4-Amino-1,2,5-oxadiazol-3-yl)-6-[3-aminopropoxy]-1-ethyl-1H-imidazo[4,5-c]pyridin-4-yl}-2-methyl-3-butyn-2-ol
  forward direction; inhibited by 4-{2-(4-Amino-1,2,5-oxadiazol-3-yl)-6-[4-aminobutoxy]-1-ethyl-1H-imidazo[4,5-c]pyridin-4-yl}-2-methyl-3-butyn-2-ol
  forward direction; inhibited by 4-{2-(4-Amino-1,2,5-oxadiazol-3-yl)-6-[2-methylaminoethoxy]-1-ethyl-1H-imidazo[4,5-c]pyridin-4-yl}-2-methyl-3-butyn-2-ol
  forward direction; inhibited by 4-{2-(4-Amino-1,2,5-oxadiazol-3-yl)-6-[(2R)-2-aminopropoxy]-1-ethyl-1H-imidazo[4,5-c]pyridin-4-yl}-2-methyl-3-butyn-2-ol
  forward direction; inhibited by 4-{2-(4-Amino-1,2,5-oxadiazol-3-yl)-6-[(2S)-2-aminopropoxy]-1-ethyl-1H-imidazo[4,5-c]pyridin-4-yl}-2-methyl-3-butyn-2-ol
  forward direction; inhibited by 4-{2-(4-Amino-1,2,5-oxadiazol-3-yl)-6-[(2R)-2-amino-2-phenylethoxy]-1-ethyl-1H-imidazo[4,5-c]pyridin-4-yl}-2-methyl-3-butyn-2-ol
  forward direction; inhibited by 4-{2-(4-Amino-1,2,5-oxadiazol-3-yl)-6-[(2S)-2-amino-2-phenylethoxy]-1-ethyl-1H-imidazo[4,5-c]pyridin-4-yl}-2-methyl-3-butyn-2-ol
  forward direction; inhibited by 4-{2-(4-Amino-1,2,5-oxadiazol-3-yl)-6-[(2R)-2-amino-3-phenylpropoxy]-1-ethyl-1H-imidazo[4,5-c]pyridin-4-yl}-2-methyl-3-butyn-2-ol
  forward direction; inhibited by 4-{2-(4-Amino-1,2,5-oxadiazol-3-yl)-6-[(2S)-2-amino-3-phenylpropoxy]-1-ethyl-1H-imidazo[4,5-c]pyridin-4-yl}-2-methyl-3-butyn-2-ol
  forward direction; inhibited by 4-{2-(4-Amino-1,2,5-oxadiazol-3-yl)-6-[(1R)-1-phenyl-2-aminoethoxy]-1-ethyl-1H-imidazo[4,5-c]pyridin-4-yl}-2-methyl-3-butyn-2-ol
  forward direction; inhibited by 4-{2-(4-Amino-1,2,5-oxadiazol-3-yl)-6-[(1S)-1-phenyl-2-aminoethoxy]-1-ethyl-1H-imidazo[4,5-c]pyridin-4-yl}-2-methyl-3-butyn-2-ol
  forward direction; inhibited by 4-{2-(4-Amino-1,2,5-oxadiazol-3-yl)-6-[(1S)-1-phenyl-3-aminopropoxy]-1-ethyl-1H-imidazo[4,5-c]pyridin-4-yl}-2-methyl-3-butyn-2-ol
  forward direction; inhibited by 4-{2-(4-Amino-1,2,5-oxadiazol-3-yl)-6-[(1R)-1-phenyl-3-aminopropoxy]-1-ethyl-1H-imidazo[4,5-c]pyridin-4-yl}-2-methyl-3-butyn-2-ol
Homo sapiens: non-specific serine/threonine protein kinase (EC 2.7.11.1), ROCK1 (Q13464). Source: Identification of 4-(2-(4-amino-1,2,5-oxadiazol-3-yl)-1-ethyl-7-{[(3S)-3-piperidinylmethyl]oxy}-1H- imidazo[4,5-c]pyridin-4-yl)-2-methyl-3-butyn-2-ol (GSK690693), a novel inhibitor of AKT kinase (PMID 18800763).
  forward direction; inhibited by 4-[1-Ethyl-7-(1-piperazinylmethanone)-1H-imidazo[4,5-c]pyridin-2-yl]-1,2,5-oxadiazol-3-amine
  forward direction; inhibited by 4-[1-Ethyl-7-( N-(3-piperidinyl)acetamido)-1H-imidazo[4,5-c]pyridin-2-yl]-1,2,5-oxadiazol-3-amine
  forward direction; inhibited by 4-[7-[(3-Aminopropyl)oxy]-1-ethyl-4-(1H-pyrrol-2-yl)-1H-imidazo[4,5-c]pyridin-2-yl]-1,2,5-oxadiazol-3-amine
  forward direction; inhibited by 4-{2-(4-Amino-1,2,5-oxadiazol-3-yl)-7-[(3-aminopropyl)oxy]-1-ethyl-1H-imidazo[4,5-c]pyridin-4-yl}-2-methyl-3-butyn-2-ol
  forward direction; inhibited by 3-{2-(4-Amino-1,2,5-oxadiazol-3-yl)-7-[(3-aminopropyl)oxy]-1-ethyl-1H-imidazo[4,5-c]pyridin-4-yl}-2-propyn-1-ol
  forward direction; inhibited by 4-[7-[(4-Aminobutyl)oxy]-2-(4-amino-1,2,5-oxadiazol-3-yl)-1-ethyl-1H-imidazo[4,5-c]pyridin-4-yl]-2-methyl-3-butyn-2-ol
  forward direction; inhibited by 4-{2-(4-Amino-1,2,5-oxadiazol-3-yl)-1-ethyl-7-[(4-piperidinyl-methyl)oxy]-1H-imidazo[4,5-c]pyridin-4-yl}-2-methyl-3-butyn-2-ol
  forward direction; inhibited by 4-[7-[(2-Aminoethyl)oxy]-2-(4-amino-1,2,5-oxadiazol-3-yl)-1-ethyl-1H-imidazo[4,5-c]pyridin-4-yl]-2-methyl-3-butyn-2-ol
  forward direction; inhibited by 4-{2-(4-Amino-1,2,5-oxadiazol-3-yl)-1-ethyl-7-[(3-pyrrolidinyl-methyl)oxy]-1H-imidazo[4,5-c]pyridin-4-yl}-2-methyl-3-butyn-2-ol
  forward direction; inhibited by (2S)-3-[(3-{[2-(4-Amino-1,2,5-oxadiazol-3-yl)-1-ethyl-4-(3-hydroxy-3-methyl-1-butyn-1-yl)-1H-imidazo[4,5-c]pyridin-7-yl]oxy}propyl)-amino]-1,2-propanediol
Homo sapiens: non-specific serine/threonine protein kinase (EC 2.7.11.1), RPS6KA1 (Q15418). Source: Identification of 4-(2-(4-amino-1,2,5-oxadiazol-3-yl)-1-ethyl-7-{[(3S)-3-piperidinylmethyl]oxy}-1H- imidazo[4,5-c]pyridin-4-yl)-2-methyl-3-butyn-2-ol (GSK690693), a novel inhibitor of AKT kinase (PMID 18800763).
  forward direction; inhibited by 4-{7-[(3-Aminopropyl)oxy]-1-ethyl-4-phenyl-1H-imidazo[4,5-c]pyridin-2-yl}-1,2,5-oxadiazol-3-amine
  forward direction; inhibited by 4-[7-[(3-Aminopropyl)oxy]-1-ethyl-4-(1H-pyrrol-2-yl)-1H-imidazo[4,5-c]pyridin-2-yl]-1,2,5-oxadiazol-3-amine
  forward direction; inhibited by 4-[7-[(3-Aminopropyl)oxy]-1-ethyl-4-(3-furanyl)-1H-imidazo[4,5-c]pyridin-2-yl]-1,2,5-oxadiazol-3-amine
  forward direction; inhibited by 4-[7-[(2-Aminoethyl)oxy]-2-(4-amino-1,2,5-oxadiazol-3-yl)-1-ethyl-1H-imidazo[4,5-c]pyridin-4-yl]-2-methyl-3-butyn-2-ol
  forward direction; inhibited by 4-(2-(4-Amino-1,2,5-oxadiazol-3-yl)-7-{[(3S)-3-amino-4-phenyl-butyl]oxy}-1-ethyl-1H-imidazo[4,5-c]pyridin-4-yl)-2-methyl-3-butyn-2-ol
  forward direction; inhibited by 4-[2-(4-Amino-1,2,5-oxadiazol-3-yl)-1-ethyl-7-(4-piperidinyloxy)-1H-imidazo[4,5-c]pyridin-4-yl]-2-methyl-3-butyn-2-ol
  forward direction; inhibited by GSK690693
  forward direction; inhibited by 4-(2-(4-Amino-1,2,5-oxadiazol-3-yl)-1-ethyl-7-{[3-({2-[4-(methyloxy)phenyl]ethyl}amino)propyl]oxy}-1H-imidazo[4,5-c]pyridin-4-yl)-2-methyl-3-butyn-2-ol
Homo sapiens: non-specific serine/threonine protein kinase (EC 2.7.11.1), AKT3 (Q9Y243). Source: Identification of 4-(2-(4-amino-1,2,5-oxadiazol-3-yl)-1-ethyl-7-{[(3S)-3-piperidinylmethyl]oxy}-1H- imidazo[4,5-c]pyridin-4-yl)-2-methyl-3-butyn-2-ol (GSK690693), a novel inhibitor of AKT kinase (PMID 18800763).
  forward direction; inhibited by 4-[1-Ethyl-7-(piperidin-4-yloxy)-1H-imidazo[4,5-c]pyridin-2-yl]-furazan-3-ylamine
  forward direction; inhibited by 4-[1-Ethyl-7-(3-amino-1-pyrrolidinylmethanone)-1H-imidazo[4,5-c]pyridin-2-yl]-1,2,5-oxadiazol-3-amine
  forward direction; inhibited by 4-[1-Ethyl-7-( N-(4-piperidinyl)acetamido)-1H-imidazo[4,5-c]pyridin-2-yl]-1,2,5-oxadiazol-3-amine
  forward direction; inhibited by 4-[1-Ethyl-7-( N-4-piperidinaminomethyl)-1H-imidazo[4,5-c]pyridin-2-yl]-1,2,5-oxadiazol-3-amine
  forward direction; inhibited by 4-[7-[(4-Aminobutyl)oxy]-2-(4-amino-1,2,5-oxadiazol-3-yl)-1-ethyl-1H-imidazo[4,5-c]pyridin-4-yl]-2-methyl-3-butyn-2-ol
  forward direction; inhibited by GSK690693
  forward direction; inhibited by 4-(2-(4-Amino-1,2,5-oxadiazol-3-yl)-1-ethyl-7-{[3-({2-[4-(methyloxy)phenyl]ethyl}amino)propyl]oxy}-1H-imidazo[4,5-c]pyridin-4-yl)-2-methyl-3-butyn-2-ol
Homo sapiens: non-specific serine/threonine protein kinase (EC 2.7.11.1), AKT3 (Q9Y243). Source: Aminofurazans as potent inhibitors of AKT kinase (PMID 19179070).
  forward direction; inhibited by GSK690693
  forward direction; inhibited by 4-[6-(Aminomethyl)-2-(4-amino-1,2,5-oxadiazol-3-yl)-1-ethyl-1H-imidazo[4,5-c]pyridin-4-yl]-2-methyl-3-butyn-2-ol
  forward direction; inhibited by 4-[6-(3-Aminopropyl)-2-(4-amino-1,2,5-oxadiazol-3-yl)-1-ethyl-1H-imidazo[4,5-c]pyridin-4-yl]-2-methyl-3-butyn-2-ol
  forward direction; inhibited by 4-[2-(4-Amino-1,2,5-oxadiazol-3-yl)-1-ethyl-6-(1-pyrrolidinylmethyl)-1H-imidazo[4,5-c]pyridin-4-yl]-2-methyl-3-butyn-2-ol
  forward direction; inhibited by 4-{2-(4-Amino-1,2,5-oxadiazol-3-yl)-6-[2-aminoethoxy]-1-ethyl-1H-imidazo[4,5-c]pyridin-4-yl}-2-methyl-3-butyn-2-ol
  forward direction; inhibited by 4-{2-(4-Amino-1,2,5-oxadiazol-3-yl)-6-[(2R)-2-amino-2-phenylethoxy]-1-ethyl-1H-imidazo[4,5-c]pyridin-4-yl}-2-methyl-3-butyn-2-ol
  forward direction; inhibited by 4-{2-(4-Amino-1,2,5-oxadiazol-3-yl)-6-[(2S)-2-amino-2-phenylethoxy]-1-ethyl-1H-imidazo[4,5-c]pyridin-4-yl}-2-methyl-3-butyn-2-ol
  forward direction; inhibited by 4-{2-(4-Amino-1,2,5-oxadiazol-3-yl)-6-[(2R)-2-amino-3-phenylpropoxy]-1-ethyl-1H-imidazo[4,5-c]pyridin-4-yl}-2-methyl-3-butyn-2-ol
  forward direction; inhibited by 4-{2-(4-Amino-1,2,5-oxadiazol-3-yl)-6-[(1R)-1-phenyl-2-aminoethoxy]-1-ethyl-1H-imidazo[4,5-c]pyridin-4-yl}-2-methyl-3-butyn-2-ol
Homo sapiens: protein kinase C (EC 2.7.11.13), PRKCB (P05771). Source: Identification of 4-(2-(4-amino-1,2,5-oxadiazol-3-yl)-1-ethyl-7-{[(3S)-3-piperidinylmethyl]oxy}-1H- imidazo[4,5-c]pyridin-4-yl)-2-methyl-3-butyn-2-ol (GSK690693), a novel inhibitor of AKT kinase (PMID 18800763).
  forward direction; inhibited by GSK690693
Homo sapiens: protein kinase C (EC 2.7.11.13), PRKCQ (Q04759). Source: Identification of 4-(2-(4-amino-1,2,5-oxadiazol-3-yl)-1-ethyl-7-{[(3S)-3-piperidinylmethyl]oxy}-1H- imidazo[4,5-c]pyridin-4-yl)-2-methyl-3-butyn-2-ol (GSK690693), a novel inhibitor of AKT kinase (PMID 18800763).
  forward direction; inhibited by GSK690693
Rattus norvegicus: non-specific serine/threonine protein kinase (EC 2.7.11.1), Rock1 (Q63644). Source: Identification of 4-(2-(4-amino-1,2,5-oxadiazol-3-yl)-1-ethyl-7-{[(3S)-3-piperidinylmethyl]oxy}-1H- imidazo[4,5-c]pyridin-4-yl)-2-methyl-3-butyn-2-ol (GSK690693), a novel inhibitor of AKT kinase (PMID 18800763).
  forward direction; inhibited by 4-[1-Ethyl-7-( N-(4-piperidinyl)acetamido)-1H-imidazo[4,5-c]pyridin-2-yl]-1,2,5-oxadiazol-3-amine; IC50(4-[1-Ethyl-7-( N-(4-piperidinyl)acetamido)-1H-imidazo[4,5-c]pyridin-2-yl]-1,2,5-oxadiazol-3-amine) 6e-09 M, concentration(Sox-AKT-tide peptide) 1e-05 M

Reaction: ATP + Sox-AKT-tide peptide <-> ADP + phosphorylated Sox-AKT-tide peptide (SABIO-RK)